oleoresins
Gallus gallus, Comparative Toxicogenomics Database, MeSH C018620

Oleoresins results in decreased expression of mRNA:
- ACOX1, ADIPOR2, ANGPT1L, BANP, BCAP29, CCND1, CDC5L, CHCHD3, CNOT1, CSF3R, CSTF2, CTBS, DIAPH1, EEF2, EIF3M, EVI5, FADD, GAPVD1, GGNBP2, HIPK2, HK1, IL3, JPT1, KIF5B, LGALS3, MAFB, MYH9, NDRG1, PIK3C2B, PPP1R3B, PRSS2, PTGER4, PTGS2, RHOG, SDF2L1, SDF4, SF3B4, SLC43A2, SRP72, STK25, TAP2, TAPBP, TARS, TCERG1, TMEM53, TSPAN6, UBE2I, UBE4B, YWHAE, ZMYND11, ZNF207, ZYX (PMID 20008804)

Oleoresins results in increased expression of mRNA:
- AADAC, ADIPOQ, AIF1L, ARF6, ATG4B, AZIN1, CD247, CD74, CDK5RAP2, CST3, CYP2C18, DDX18, DERL1, EIF3L, ERLIN2, FASN, GDPD4, LLGL2, PLOD1, PPFIA1, RPL9, SFPQ, SGPL1, SLC31A2, TSN, ULK1 (PMID 20008804)
